Curated chemical-gene interactions, Comparative Toxicogenomics Database
Organism: Rattus norvegicus

The compound results in decreased expression of protein:
- Il4, Tnf (PMID 10685002)

Interactions in context:
- GABRA1 protein mutant form results in decreased susceptibility to the compound analog (PMID 18275132)
- the compound analog promotes the reaction [gamma-Aminobutyric Acid results in increased activity of [GABRA1 protein binds to GABRB2 protein binds to GABRG2 protein]] (PMID 18275132)
- POMC protein affects the reaction [Ethanol results in increased abundance of the compound] (PMID 20021565)
- POMC protein alternative form affects the abundance of the compound (PMID 1668613)
- [manganese chloride results in decreased expression of STAR protein] which results in decreased chemical synthesis of the compound (PMID 12699903)
- STAR protein affects the reaction [Ethanol results in increased abundance of the compound] (PMID 20021565)

Compound: Steroids (MeSH D013256)
